EC 2.3.1.157: glucosamine-1-phosphate N-acetyltransferase (BRENDA) (part 6 of 6)
Reaction: acetyl-CoA + alpha-D-glucosamine 1-phosphate = CoA + N-acetyl-alpha-D-glucosamine 1-phosphate

Molecular weight:
- 24700 Da (1 * 37100 + 1 * 24700, uridyltransferase and acetyltransferase in separate domains, SDS-PAGE); Escherichia coli [Pompeo 2001]
- 37100 Da (1 * 37100 + 1 * 24700, uridyltransferase and acetyltransferase in separate domains, SDS-PAGE); Escherichia coli [Pompeo 2001]
- 49000 Da (gel filtration); Escherichia coli [Mengin-Lecreulx 1994]
- 50100 Da; Escherichia coli [Pompeo 2001]
- 52965 Da (MALDI-TOF MS, SDS-PAGE); Yersinia pseudotuberculosis [Patin 2015]
- 54100 Da (SDS-PAGE, Western blot); Mycobacterium tuberculosis [Zhang 2008]
- 54100 Da (x * 54100,, recombinant Histagged GlmU, SDS-PAGE); Mycobacterium tuberculosis [Zhou 2012]

pH optimum:
- 7.2 (assay at); Staphylococcus aureus, Haemophilus influenzae, Escherichia coli, Streptococcus pneumoniae [Buurman 2011]
- 7.3-7.4 (assay at); Staphylococcus aureus, Haemophilus influenzae, Escherichia coli, Streptococcus pneumoniae [Green 2012]
- 7.4 (assay at); Mycobacterium tuberculosis [Soni 2015]
- 7.5 (assay at); Mycobacterium tuberculosis, Lacticaseibacillus casei, Sulfurisphaera tokodaii [Zhang 2009, Rodriguez-Diaz 2012, Li 2011, Singh 2012, Zhang 2010, Zhang 2015, Rani 2015, Craggs 2018]
- 7.6 (assay at); Mycobacterium tuberculosis, Escherichia coli, Haemophilus influenzae [Parikh 2009, Jagtap 2012, Sharma 2015, Mehra 2014, Sharma 2016a, Sharma 2016c]
- 8; Mycobacterium tuberculosis, Escherichia coli, Bacillus subtilis [Zhou 2011, Wang 2017]
- 8.2 (assay at); Yersinia pseudotuberculosis [Patin 2015]
- 8.2 (for both acetyltransferase and uridyltransferase); Escherichia coli [Mengin-Lecreulx 1994]

pH range:
- 7-11 (activity range); Mycobacterium tuberculosis [Zhou 2011]

Temperature optimum:
- 22 °C (assay at romm temperature); Staphylococcus aureus, Haemophilus influenzae, Escherichia coli, Streptococcus pneumoniae [Green 2012]
- 25 °C (assay at); Mycobacterium tuberculosis [Singh 2012]
- 30 °C; Mycobacterium tuberculosis, Escherichia coli [Zhou 2011, Wang 2017]
- 30 °C (assay at); Mycobacterium tuberculosis, Lacticaseibacillus casei, Escherichia coli, Haemophilus influenzae [Parikh 2009, Rodriguez-Diaz 2012, Jagtap 2012, Sharma 2015, Mehra 2014, Craggs 2018, Sharma 2016c]
- 37 °C; Bacillus subtilis [Wang 2017]
- 37 °C (assay at); Mycobacterium tuberculosis, Yersinia pseudotuberculosis, Escherichia coli [Zhang 2009, Li 2011, Patin 2015, Sharma 2016a, Soni 2015, Rani 2015]
- 80 °C (assay at); Sulfurisphaera tokodaii [Zhang 2010, Zhang 2015]

Temperature range:
- 16-80 °C (activity range); Mycobacterium tuberculosis [Zhou 2011]

Thermal stability:
- 80 °C (mutant enzyme DC005 shows the same thermostability as wild-type ST0452 protein, whereas mutant enzyme DC011 denatures and becomes insoluble by 5-min treatment at 80 °C. The C-terminal domain of the ST0452 protein, with its LbetaH structure, appears to be essential for the formation of its trimeric form and, in turn, the high stability of the entire ST0452 protein); Sulfurisphaera tokodaii [Zhang 2015]

Stability:
- acetyl-CoA protects from inactivation; Escherichia coli [Pompeo 1998]
- acetyltransferase activity rapidly lost when the enzyme is stored in the absence of reducing thiols or acetyl coenzyme A or is treated with thiol-alkylating agents; Escherichia coli [Mengin-Lecreulx 1994]

Crystal structure:
- apo GlmU is crystallized at 20 °C using the sitting-drop vapor diffusion methodcrystal structure of a mimic of the Michaelis complex, with glucose 1-phosphate and acetyl-coenzyme A, helps us to propose the residues involved in deprotonation of glucosamine 1-phosphate and the loop movement that likely generates the active site required for glucosamine 1-phosphate to bind; Mycobacterium tuberculosis [Craggs 2018]
- apo GlmU is crystallized at 20 °C using the sitting-drop vapor diffusion methodcrystal structure of a mimic of the Michaelis complex, with glucose 1-phosphate and acetyl-coenzyme A, indicates the residues involved in deprotonation of glucosamine 1-phosphate and the loop movement that likely generates the active site required for glucosamine 1-phosphate to bind; Mycobacterium tuberculosis [Craggs 2018]
- crystal structures of GlmU in apo form and UDP-N-acetylglucosamine-bound form is determined. The structure shows a two-domain architecture, with an N-terminal domain having an alpha/beta-like fold and with a C-terminal domain that forms a left-handed parallel beta-helix structure; Mycobacterium tuberculosis [Parikh 2009]
- crystallized using the hanging drop vapour-diffusion method. Native diffraction data are collected from crystals belonging to space group R32 and processed to a resolution of 2.2 A; Mycobacterium tuberculosis [Mochalkin 2008]
- docking surface representation of the GlmU allosteric site in complex with inhibitor (4Z)-4-(4-benzyloxybenzylidene)-2-(naphthalen-2-yl)-1,3-oxazol-5(4H)-one. Residues Tyr150, Glu250 and Arg 253 are in hydrogen bonding with carbonyl oxygen over the oxazole ring. Leu144, Pro147, Phe148, Tyr150, Ala233, Ala236 and Leu247 participate in strong hydrophobic interactions; Mycobacterium tuberculosis [Soni 2015]
- GlmUMtb in complex with substrates/products bound at the acetyltransferase active site, sitting drop vapor diffusion method, mixing of 400 nl of 15 mg/ml protein, 5 mM acetyl-CoA, 5 mM MgCl2, 5 mM UDP-GlcNAc with 400 nl of 18% PEG 3350, 0.1 M Tris-Cl, pH 8.5, and 2% tacsimate, 4-8 days, for enzyme complex with CoA and N-acetylglucosamine-1-phosphate, acetyl-Coa-containing crystals are soaked in 5 mM GlcN-1-P, 5 mM MgCl2, 5 mM UDP-GlcNAc, 5 mM acetyl-CoA, 18% PEG 3350, 0.1 M Tris-Cl, pH 8.5, and 2% tacsimate, or by co-crystallizing the enzyme with 5 mM GlcNAc-1-P, 5 mM MgCl2, 5 mM UDPGlcNAc, and 5 mM CoA under the conditions mentioned for obtaining GlmUMtb(AcCoA) crystals, X-ray diffraction structure determination and analysis at 1.98-2.33 A resolution; Mycobacterium tuberculosis [Jagtap 2012]
- hanging drop vapor diffusion method. X-ray crystal structure of the bifunctional enzyme in complex with UDP-GlcNAc and CoA, determined to 2.1 A resolution and reveals a two-domain architecture that is responsible for the two reactions of EC 2.3.1.157 and EC 2.7.7.23. The C-terminal domain is responsible for the CoA-dependent acetylation of Glc-1-phosphate to GlcNAc-1-phosphate and displays the longest left-handed parallel alpha-helix observed to date. The acetyltransferase active site defined by the binding site for CoA makes use of residues from all three subunits and is positioned beneath an open cavity large enough to accommodate the Glc-1-PO4 acetyl acceptor. The N-terminal domain catalyzes uridyl transfer from UTP to GlcNAc-1-phosphate to form the final products UDP-GlcNAc and pyrophosphate; Escherichia coli [Olsen 2001b]
- hanging-drop vapour-diffusion method. Crystal structures of the enzyme in unbound form, in complex with acetyl-coenzyme A and in complex with both AcCoA and the end product UDP-GlcNAc, determined and refined to 2.3, 2.5, and 1.75 A, respectively. GlmU molecule is organized in two separate domains connected via a long alpha-helical linker and associates as a trimer, with the 50-A-long left-handed beta-helix (LbH) C-terminal domains packed against each other in a parallel fashion and the C-terminal region extended far away from the LbH core and exchanged with the beta-helix from a neighboring subunit in the trimer. AcCoA binding induces the formation of a long and narrow tunnel, enclosed between two adjacent LbH domains and the interchanged C-terminal region of the third subunit, giving rise to an original active site architecture at the junction of three subunits; Streptococcus pneumoniae [Sulzenbacher 2001]
- in complex with acetyl-CoA and glucose 1-phosphate; Mycobacterium tuberculosis [Craggs 2018]
- in complex with acetyl-CoA, CoA and glucosamine-1-phosphate, and with desulfo-CoA and N-acetylglucosamine-1-phosphate. The 2-amino group of glucosamine-1-phosphate is positioned in proximity to the acetyl-CoA to facilitate direct attack on its thioester by a ternary complex mechanism; Escherichia coli [Olsen 2007]
- purified GlmU, hanging drop vapour diffusion method, 20 mg/ml protein in 25 mM TrisHCl, pH 7.5, 50 mM NaCl, 2 mM TCEP, is mixed with 2 mM inhibitor ligand, and incubated on ice for 30 min and centrifuged, then mixed with reservoir solution containing of 18-23% w/v PEG 3350, 200 mM ammonium sulfate and 100 mM PCTP, pH 7.0-8.0, 2-5 days, 20°C, X-ray diffraction structure determination and analysis; Streptococcus pneumoniae [Green 2012]
- purified GlmU, hanging drop vapour diffusion method, mixing of 8 mg/ml enzyme in 50 mM Tris/HCl, pH 8.0, 150 mM NaCl, 2 mM EDTA, 2 mM TCEP, with 2 mM inhibitor ligand, and with reservoir solution containing 1922% w/v PEG 3350 and either 100 mM PCTP, pH 5.0, 100-200 mM ammonium sulfate or 100 mM MMT, pH 6.0-7.0, and 400 mM ammonium sulfate, 20°C, 2-7 days, X-ray diffraction structure determination and analysis; Escherichia coli [Green 2012]
- purified GlmU, sitting drop vapor diffusion method, mixing of 400 nl of 15 mg/ml GlmU in 5 mM acetyl-CoA, 5 mM MgCl2, 5 mM UDP-GlcNAc with 400 nL of 18% PEG 3350, 0.1 M Tris-Cl, pH 8.5, and 2% tacsimate, 7-8 days, for coupling to acetyl-CoA, crystals are soaked in 5 mM GlcN-1-P, 5 mM MgCl2, 5 mM UDP-GlcNAc, 5 mM acetyl-CoA, 18% PEG 3350, 0.1 M Tris-Cl, pH 8.5, and 2% tacsimate, or in 5 mM GlcNAc-1-P, 5 mM MgCl2, 5 mM UDP-GlcNAc, 5 mM CoA, X-ray diffraction structure determination and analysis at 1.98-2.33 A resolution; Mycobacterium tuberculosis [Jagtap 2012]
- sitting drop vapor diffusion method at 22°C, crystallization of the Y97N protein; Sulfurisphaera tokodaii [Honda 2018]
- structure of enzyme bound to ATP and N-acetyl-D-glucosamine 1-phosphate; Mycobacterium tuberculosis [Vithani 2014]
- the crystal structures of MtGlmU in an unliganded form and in complexes in which either GlcNAc-1-P or UDP-GlcNAc occupies the uridyltransferase active site are determined using the sitting-drop vapour-diffusion method. These structures identify the active-site contacts between protein and ligands and suggest a ternary-complex mechanism of action for the GlmU uridyltransferase reaction; Mycobacterium tuberculosis [Zhang 2009]
- using the hanging-drop vapour-diffusion method. GlmU also crystallizes in the cubic space group I432. It diffracts to 3.4 A resolution. This poor diffraction is correlated with a sparse crystal packing leading to the presence of large solvent channels in the crystal, unlike the hexagonal forms. The distinct crystal packing in these two forms may be a result of the involvement of different surfaces in crystal contacts; Mycobacterium tuberculosis [Verma 2009]
- vapor-diffusion method, crystal structure of the enzyme in apo form at 2.33 A resolution, and in complex with UDP-N-acetyl glucosamine and the essential cofactor Mg2+ at 1.96 A resolution. In the crystal, the enzyme forms exact trimers, mainly through contacts between left-handed beta-sheet helix domains. UDP-N-acetylglucosamine and Mg2+ are bound at the uridyltransferase active site, which is in a closed form; Streptococcus pneumoniae [Kostrewa 2001]

Cloning:
- expressed in Escherichia coli; Mycobacterium tuberculosis [Verma 2009, Parikh 2009]
- expressed in Escherichia coli as a GST-fusion protein; Mycobacterium tuberculosis [Mochalkin 2008]
- expressed in Escherichia coli as a His-tagged fusion protein; Mycobacterium tuberculosis [Zhang 2009]
- expressed in Escherichia coli BL21(DE3) cells; Escherichia coli, Bacillus subtilis [Wang 2017]
- expressed in Escherichia coli strain BL21-Codon Plus(DE3)-RIL; Sulfurisphaera tokodaii [Zhang 2015]
- expression in Escherichia coli; Yersinia pestis, Haemophilus influenzae, Escherichia coli, Mycobacterium tuberculosis [Patin 2015, Sharma 2016b, Han 2019]
- expression in Escherichia coli, expression in Mycobacterium smegmatis ZW-2, a GlmU knoukout strain, activity of GlmU is required for growth of Mycobacterium smegmatis, a gradually reduced enzyme activity in a temperature shift experiment shows that the Mycobacterium smegmatis cells became non-viable and their morphology changes from a normal rod shape to stubby-rounded morphology; Mycobacterium tuberculosis [Zhang 2008]
- expression of mutant enzymes in Escherichia coli; Sulfurisphaera tokodaii [Honda 2018]
- gene glmU, DNA and amino acid sequence determination, analysis, and comparison, functional complementation of the Escherichia coli glmU thermosensitive mutant strain UGS83, recombinant expression of N-terminally His6-tagged enzyme in Escherichia coli strain BL21(DE3); Yersinia pseudotuberculosis [Patin 2015]
- gene glmU, expression in Escherichia coli strain BL21(DE3); Mycobacterium tuberculosis, Staphylococcus aureus, Haemophilus influenzae [Li 2011, Buurman 2011]
- gene glmU, expression in Escherichia coli strain HMS174(DE3); Escherichia coli, Streptococcus pneumoniae [Buurman 2011]
- gene glmU, expression of GlmU in Lactobacillus casei strain BL309 or PL32, and functional co-overexpression in Lactobacillus casei strain BL23 with genes glmS and glmM encoding GlmS, glucosamine-6-phosphate synthase, and GlmM, phosphoglucosamine mutase, to reconstruct biosynthesis of UDP-N-acetylglucosamine, subcloning in Escherichia coli strain M15 and Lactobacillus lactis strain MG1363; Lacticaseibacillus casei [Rodriguez-Diaz 2012]
- gene glmU, expression of N-terminally His-tagged wild-type GlmU and mutant GlmUs in Escherichia coli strain BL21(DE3); Mycobacterium tuberculosis [Zhou 2012]
- gene glmU, recombinant expression of His-tagged enzyme in Escherichia coli strain BL12(DE3); Mycobacterium tuberculosis [Dziadek 2016]
- gene glmU, recombinant expression of His-tagged enzyme in Escherichia coli strain BL21(DE3); Mycobacterium tuberculosis, Haemophilus influenzae, Escherichia coli [Rani 2015, Sharma 2016c]
- gene glmU, recombinant expression of His6-tagged enzyme in Escherichia coli strain BL21(DE3); Escherichia coli [Sharma 2015, Sharma 2016a]
- gene glmU, recombinant expression of N-terminally FLAG-tagged enzyme; Mycobacterium tuberculosis [Soni 2015]
- gene ST0452, recombinant expression of C-terminally His6-tagged wild-type and mutant enzymes in Escherichia coli strain BL21-Codon Plus(DE3)-RIL; Sulfurisphaera tokodaii [Zhang 2015]
- GlmU gene cloned from genomic DNA by PCR and inserted into pET3a; Escherichia coli [Olsen 2001a]

Purification:
- GlmU gene product, bifunctional enzyme with glucosamine-1-phosphate acetyltransferase and uridyltransferase activity; Escherichia coli [Mengin-Lecreulx 1994]
- Ni-NTA His-binding column chromatography; Escherichia coli, Bacillus subtilis [Wang 2017]
- recombinant GlmU from Escherichia coli strain BL21(DE3) by anion exchange and hydrophobic interaction chromatography and gel filtration; Staphylococcus aureus, Haemophilus influenzae [Buurman 2011]
- recombinant GlmU from Escherichia coli strain HMS174(DE3) by anion exchange and hydrophobic interaction chromatography and gel filtration; Escherichia coli, Streptococcus pneumoniae [Buurman 2011]
- recombinant His-tagged enzyme from Escherichia coli strain BL12(DE3) by cobalt affinity chromatography, overexpression of GlmU in Mycobacterium tuberculosis; Mycobacterium tuberculosis [Dziadek 2016]
- recombinant His-tagged enzyme from Escherichia coli strain BL21(DE3) by nickel affinity chromatography; Haemophilus influenzae, Escherichia coli [Sharma 2016c]
- recombinant His-tagged enzyme from Escherichia coli strain BL21(DE3) by nickel affinity chromatography and dialysis; Mycobacterium tuberculosis [Rani 2015]
- recombinant His6-tagged enzyme from Escherichia coli strain BL21(DE3) by nickel affinity chromatography; Escherichia coli [Sharma 2015, Sharma 2016a]
- recombinant N-terminally His-tagged wild-type GlmU and mutant GlmUs from Escherichia coli strain BL21(DE3) by nickel affinity chromatography; Mycobacterium tuberculosis [Zhou 2012]
- recombinant N-terminally His6-tagged enzyme from Escherichia coli strain BL21(DE3) by nickel affinity chromatography; Yersinia pseudotuberculosis [Patin 2015]
- the recombinant protein by Ni2+ affinity chromatography; Mycobacterium tuberculosis [Zhang 2008]
- using a GSTrap glutathione Sepharose column. The GST tag is removed by proteolytic cleavage using recombinant tobacco etch virus protease; Mycobacterium tuberculosis [Mochalkin 2008]
- using gel filtration; Mycobacterium tuberculosis [Verma 2009]
- using Ni-NTA chromatography. The His6 tag is cleaved by incubation with recombinant tobacco etch virus (rTEV) protease; Mycobacterium tuberculosis [Zhang 2009]

Application:
- the increase in activity induced by some substitutions and truncations may be a useful feature that can be exploited for commercial application of this enzyme; Sulfurisphaera tokodaii [Zhang 2015]
- drug development (GlmU is a target for drug development against Mycobacteria); Mycobacterium tuberculosis [Zhou 2011]
- drug development (GlmU is a target for inhibitor design); Staphylococcus aureus, Haemophilus influenzae, Escherichia coli, Streptococcus pneumoniae [Buurman 2011]
- drug development (due to developed resistance against the existing anti-tubercular drugs by Mycobacteriumm tuberculosis, the enzyme is a target for drug development. Targeting uridyltranferase activity of Mtu GlmU would be a better choice for therapeutic intervention, since at low metabolite concentrations, inhibition of either of the GlmU reactions cause significant decrement in the overall GlmU rate, but at higher metabolite concentrations, uridyltransferase inhibition shows higher decrement, overview); Mycobacterium tuberculosis [Singh 2012]
- drug development (the enzyme GlmU is a target for development of antibacterial drugs); Mycobacterium tuberculosis [Jagtap 2012]
- drug development (the enzyme is a target for inhibitor development in treatment of tuberculosis); Mycobacterium tuberculosis [Jagtap 2012]
- medicine (GlmU is a potential antituberculosis drug target, a microtiter plate assay for GlmU activity as read out is developed); Mycobacterium tuberculosis [Zhang 2008]
- medicine (GlmUMtb is a strong candidate for intervention measures against established tuberculosis infections); Mycobacterium tuberculosis [Soni 2015]
- medicine (arylsulphatase AtsG , bifunctional glucosamine-1-phosphate acetyltransferase and N-acetylglucosamine-1-phosphate uridyl transferase GlmU and S-adenosyl-L-homocysteine hydrolase SahH are the Mycobacterium tuberculosis proteins that bind to human IL-8. The interactions with IL-8 are characterized by high binding affinity with KD values of 6.83x10-6 M, 5.24x10-6 M and 7.14x10-10 M, respectively. Strains overproducing the enzymes show a significantly increased number of intracellularly located bacilli compared with those of wild-type); Mycobacterium tuberculosis [Dziadek 2016]

Names used:
- bifunctional enzyme, cf. EC 2.7.7.23; Haemophilus influenzae, Escherichia coli [Sharma 2016c]
- amino-sugar-1-P AcTase; Sulfurisphaera tokodaii [Zhang 2015]
- amino-sugar-1-phosphate acetyltransferase; Sulfurisphaera tokodaii [Zhang 2015]
- bifunctional GlmU protein; Escherichia coli [Pompeo 1998]
- bifunctional N-acetyltransferase/uridylyltransferase; Mycobacterium tuberculosis [Craggs 2018]
- bifunctional protein GlmU; Mycobacterium tuberculosis [Vithani 2014]
- bifunctional UDP-N-acetylglucosamine pyrophosphorylase/glucosamine-1-phosphate N-acetyltransferase; Yersinia pestis [Patin 2015]
- galactosamine-1-phosphate acetyltransferase; Sulfurisphaera tokodaii [Zhang 2015]
- GalN-1-P AcTase; Sulfurisphaera tokodaii [Zhang 2015]
- GlcN-1-P acetyltransferase; Yersinia pseudotuberculosis [Patin 2015]
- GlcN-1-P AcTase; Sulfurisphaera tokodaii [Zhang 2015]
- GlcNAc-1-P uridyltransferase; Bacillus subtilis, Escherichia coli, Neisseria gonorrhoeae [Pompeo 1998]
- GlmU; Mycobacterium tuberculosis, Staphylococcus aureus, Haemophilus influenzae, Escherichia coli, Streptococcus pneumoniae, Lacticaseibacillus casei, Xanthomonas oryzae, Yersinia pseudotuberculosis, Yersinia pestis [Zhang 2008, Verma 2009, Parikh 2009, Zhou 2011, Green 2012, Stokes 2012, Rodriguez-Diaz 2012, Li 2011, Min 2012, Zhou 2012, Buurman 2011, Jagtap 2012, Singh 2012, Sharma 2015, Patin 2015, Sharma 2016a, Dziadek 2016, Soni 2015, Rani 2015, Sharma 2016b, Craggs 2018, Han 2019, Sharma 2016c]
- GlmU (bifunctional enzyme also possesses the activity of EC 2.7.7.23, UDP-N-acetylglucosamine diphosphorylase); Streptococcus pneumoniae [Sulzenbacher 2001, Kostrewa 2001]
- GlmU (bifunctional enzyme with glucosamine 1-phosphate acetyltransferase and N-acetylglucosamine 1-phosphate uridyltransferase activities); Escherichia coli, Bacillus subtilis [Wang 2017]
- GlmU (bifunctional enzyme, also to possess the activity of EC 2.3.1.23, glucosamine-1-phosphate N-acetyltransferase); Mycobacterium tuberculosis [Craggs 2018]
- GlmU acetyltransferase; Mycobacterium tuberculosis, Staphylococcus aureus, Haemophilus influenzae, Escherichia coli, Streptococcus pneumoniae [Zhou 2012, Buurman 2011]
- GlmU enzyme; Escherichia coli [Mengin-Lecreulx 1994, Pompeo 1998]
- GlmU uridyltransferase; Escherichia coli [Mengin-Lecreulx 1994]
- glucosamine 1-phosphate N-acetyltransferase/N-acetylglucosamine-1-phosphate uridyltransferase; Mycobacterium tuberculosis [Singh 2012]
- glucosamine-1-phosphate acetyltransferase; Mycobacterium tuberculosis, Sulfurisphaera tokodaii [Zhou 2011, Zhang 2015, Dziadek 2016, Han 2019]
- glucosamine-1-phosphate acetyltransferase (bifuncional enzyme, also N-acetylglucosamine-1-phosphate uridyltransferase activity); Mycobacterium tuberculosis [Zhang 2008]
- glucosamine-1-phosphate acetyltransferase/N-acetylglucosamine-1-phosphate uridyltransferase; Lacticaseibacillus casei [Rodriguez-Diaz 2012]
- MtbGlmU; Mycobacterium tuberculosis [Mochalkin 2008]
- MtGlmU (bifunctional enzyme also possesses the activity of EC 2.7.7.23, UDP-N-acetylglucosamine diphosphorylase); Mycobacterium tuberculosis [Zhang 2009]
- N-acetylglucosamine-1-phosphate pyrophosphorylase; Escherichia coli [Olsen 2001a]
- N-acetylglucosamine-1-phosphate uridyltransferase; Escherichia coli [Pompeo 2001]
- N-acetylglucosamine-1-phosphate uridyltransferase (bifunctional enzyme also possesses the activity of EC 2.7.7.23, UDP-N-acetylglucosamine diphosphorylase); Streptococcus pneumoniae, Escherichia coli [Sulzenbacher 2001, Olsen 2001b, Kostrewa 2001]
- N-acetylglucosamine-1-phosphate-uridyltransferase/glucosamine-1-phosphate-acetyltransferase; Staphylococcus aureus, Haemophilus influenzae, Escherichia coli, Streptococcus pneumoniae [Green 2012, Sharma 2015, Sharma 2016a, Sharma 2016b, Sharma 2016c]
- N-acetylglucosamine-1-phosphate-uridylyltransferase/glucosamine-1-phosphate-acetyltransferase; Haemophilus influenzae, Escherichia coli, Streptococcus pneumoniae [Stokes 2012]
- Rv1018c; Mycobacterium tuberculosis [Mochalkin 2008, Dziadek 2016, Soni 2015]
- Rxn-1; Mycobacterium tuberculosis [Singh 2012]
- ST0452; Sulfurisphaera tokodaii [Zhang 2015, Honda 2018]
- ST0452 protein; Sulfurisphaera tokodaii [Zhang 2015, Honda 2017]
- STK_04520 (locus name); Sulfurisphaera tokodaii [Zhang 2015]
- UDP-GlcNAc pyrophosphorylase; Escherichia coli [Mengin-Lecreulx 1994]
- UDP-N-acetylglucosamine pyrophosphorylase/glucosamine-1-phosphate N-acetyltransferase; Yersinia pseudotuberculosis [Patin 2015]

References:
[Mengin-Lecreulx 1994] Mengin-Lecreulx, D.; van Heijenoort, J. Copurification of glucosamine-1-phosphate acetyltransferase and N-acetylglucosamine-1-phosphate uridyltransferase activities of Escherichia coli: characterization of the glmU gene product as a bifunctional enzyme catalyzing two subsequent steps in the pathway for UDP-N-acetylglucosamine synthesis (1994), J. Bacteriol., 176, 5788-5795.
[Pompeo 1998] Pompeo, F.; Van Heijenoort, J.; Mengin-Lecreulx, D. Probing the role of cysteine residues in glucosamine-1-phosphate acetyltransferase activity of the bifunctional GlmU protein from Escherichia coli: site-directed mutagenesis and characterization of the mutant enzymes (1998), J. Bacteriol., 180, 4799-4803.
[Olsen 2001a] Olsen, L.R.; Tian, Y.; Roderick, S.L. Purification, crystallization and preliminary x-ray data for Escherichia coli GlmU: a bifunctional acetyltransferase/uridyltransferase (2001), Acta Crystallogr. Sect. D, 57, 296-297.
[Pompeo 2001] Pompeo, F.; Bourne, Y.; Van Heijenoort, J.; Fassy, F.; Mengin-Lecreulx, D. Dissection of the bifunctional Escherichia coli N-acetylglucosamine-1-phosphate uridyltransferase enzyme into autonomously functional domains and evidence that trimerization is absolutely required for glucosamine-1-phosphate acetyltransferase activity and cell growth (2001), J. Biol. Chem., 276, 3833-3839.
[Sulzenbacher 2001] Sulzenbacher, G.; Gal, L.; Peneff, C.; Fassy, F.; Bourne, Y. Crystal structure of Streptococcus pneumoniae N-acetylglucosamine-1-phosphate uridyltransferase bound to acetyl-coenzyme A reveals a novel active site architecture (2001), J. Biol. Chem., 276, 11844-11851.
[Olsen 2001b] Olsen, L.R.; Roderick, S.L. Structure of the Escherichia coli GlmU pyrophosphorylase and acetyltransferase active sites (2001), Biochemistry, 40, 1913-1921.
[Kostrewa 2001] Kostrewa, D.; D'Arcy, A.; Takacs, B.; Kamber, M. Crystal structures of Streptococcus pneumoniae N-acetylglucosamine-1-phosphate uridyltransferase, GlmU, in apo form at 2.33 A resolution and in complex with UDP-N-acetylglucosamine and Mg(2+) at 1.96 A resolution (2001), J. Mol. Biol., 305, 279-289.
[Olsen 2007] Olsen, L.R.; Vetting, M.W.; Roderick, S.L. Structure of the E. coli bifunctional GlmU acetyltransferase active site with substrates and products (2007), Protein Sci., 16, 1230-1235.
[Zhang 2008] Zhang, W.; Jones, V.C.; Scherman, M.S.; Mahapatra, S.; Crick, D.; Bhamidi, S.; Xin, Y.; McNeil, M.R.; Ma, Y. Expression, essentiality, and a microtiter plate assay for mycobacterial GlmU, the bifunctional glucosamine-1-phosphate acetyltransferase and N-acetylglucosamine-1-phosphate uridyltransferase (2008), Int. J. Biochem. Cell Biol., 40, 2560-2571.
[Zhang 2009] Zhang, Z.; Bulloch, E.M.; Bunker, R.D.; Baker, E.N.; Squire, C.J. Structure and function of GlmU from Mycobacterium tuberculosis (2009), Acta Crystallogr. Sect. D, 65, 275-283.
[Verma 2009] Verma, S.K.; Jaiswal, M.; Kumar, N.; Parikh, A.; Nandicoori, V.K.; Prakash, B. Structure of N-acetylglucosamine-1-phosphate uridyltransferase (GlmU) from Mycobacterium tuberculosis in a cubic space group (2009), Acta Crystallogr. Sect. F, 65, 435-439.
[Parikh 2009] Parikh, A.; Verma, S.K.; Khan, S.; Prakash, B.; Nandicoori, V.K. PknB-mediated phosphorylation of a novel substrate, N-acetylglucosamine-1-phosphate uridyltransferase, modulates its acetyltransferase activity (2009), J. Mol. Biol., 386, 451-464.
[Mochalkin 2008] Mochalkin, I.; Lightle, S.; Narasimhan, L.; Bornemeier, D.; Melnick, M.; Vanderroest, S.; McDowell, L. Structure of a small-molecule inhibitor complexed with GlmU from Haemophilus influenzae reveals an allosteric binding site (2008), Protein Sci., 17, 577-582.
[Zhou 2011] Zhou, Y.; Xin, Y.; Sha, S.; Ma, Y. Kinetic properties of Mycobacterium tuberculosis bifunctional GlmU (2011), Arch. Microbiol., 193, 751-757.
[Green 2012] Green, O.M.; McKenzie, A.R.; Shapiro, A.B.; Otterbein, L.; Ni, H.; Patten, A.; Stokes, S.; Albert, R.; Kawatkar, S.; Breed, J. Inhibitors of acetyltransferase domain of N-acetylglucosamine-1-phosphate-uridyltransferase/glucosamine-1-phosphate-acetyltransferase (GlmU). Part 1: Hit to lead evaluation of a novel arylsulfonamide series (2012), Bioorg. Med. Chem. Lett., 22, 1510-1519.
[Stokes 2012] Stokes, S.S.; Albert, R.; Buurman, E.T.; Andrews, B.; Shapiro, A.B.; Green, O.M.; McKenzie, A.R.; Otterbein, L.R. Inhibitors of the acetyltransferase domain of N-acetylglucosamine-1-phosphate-uridylyltransferase/glucosamine-1-phosphate-acetyltransferase (GlmU). Part 2: Optimization of physical properties leading to antibacterial aryl sulfonamides (2012), Bioorg. Med. Chem. Lett., 22, 7019-7023.
[Rodriguez-Diaz 2012] Rodriguez-Diaz, J.; Rubio-del-Campo, A.; Yebra, M.J. Metabolic engineering of Lactobacillus casei for production of UDP-N-acetylglucosamine (2012), Biotechnol. Bioeng., 109, 1704-1712.
[Li 2011] Li, Y.; Zhou, Y.; Ma, Y.; Li, X. Design and synthesis of novel cell wall inhibitors of Mycobacterium tuberculosis GlmM and GlmU (2011), Carbohydr. Res., 346, 1714-1720.
[Min 2012] Min, J.; Lin, D.; Zhang, Q.; Zhang, J.; Yu, Z. Structure-based virtual screening of novel inhibitors of the uridyltransferase activity of Xanthomonas oryzae pv. oryzae GlmU (2012), Eur. J. Med. Chem., 53, 150-158.
[Zhou 2012] Zhou, Y.; Yu, W.; Zheng, Q.; Xin, Y.; Ma, Y. Identification of amino acids involved in catalytic process of M. tuberculosis GlmU acetyltransferase (2012), Glycoconj. J., 29, 297-303.
[Buurman 2011] Buurman, E.T.; Andrews, B.; Gao, N.; Hu, J.; Keating, T.A.; Lahiri, S.; Otterbein, L.R.; Patten, A.D.; Stokes, S.S.; Shapiro, A.B. In vitro validation of acetyltransferase activity of GlmU as an antibacterial target in Haemophilus influenzae (2011), J. Biol. Chem., 286, 40734-40742.
[Jagtap 2012] Jagtap, P.K.; Soni, V.; Vithani, N.; Jhingan, G.D.; Bais, V.S.; Nandicoori, V.K.; Prakash, B. Substrate bound crystal structures reveal features unique to Mycobacterium tuberculosis N-acetyl-glucosamine-1-phosphate uridyltransferase and a catalytic mechanism for acetyltransfer (2012), J. Biol. Chem., 287, 39524-39537.
[Singh 2012] Singh, V.K.; Das, K.; Seshadri, K. Kinetic modelling of GlmU reactions - prioritization of reaction for therapeutic application (2012), PLoS ONE, 7, e43969.
[Zhang 2010] Zhang, Z.; Akutsu, J.; Kawarabayasi, Y. Identification of novel acetyltransferase activity on the thermostable protein ST0452 from Sulfolobus tokodaii strain 7 (2010), J. Bacteriol., 192, 3287-3293.
[Zhang 2015] Zhang, Z.; Shimizu, Y.; Kawarabayasi, Y. Characterization of the amino acid residues mediating the unique amino-sugar-1-phosphate acetyltransferase activity of the archaeal ST0452 protein (2015), Extremophiles, 19, 417-427.
[Vithani 2014] Vithani, N.; Bais, V.; Prakash, B. GlmU (N-acetylglucosamine-1-phosphate uridyltransferase) bound to three magnesium ions and ATP at the active site (2014), Acta Crystallogr. Sect. F, 70, 703-708.
[Sharma 2015] Sharma, R.; Rani, C.; Mehra, R.; Nargotra, A.; Chib, R.; Rajput, V.; Kumar, S.; Singh, S.; Sharma, P.; Khan, I. Identification and characterization of novel small molecule inhibitors of the acetyltransferase activity of Escherichia coli N-acetylglucosamine-1-phosphate-uridyltransferase/glucosamine-1-phosphate-acetyltransferase (GlmU) (2015), Appl. Microbiol. Biotechnol., 100, 3071-3085.
[Patin 2015] Patin, D.; Bayliss, M.; Mengin-Lecreulx, D.; Oyston, P.; Blanot, D. Purification and biochemical characterisation of GlmU from Yersinia pestis (2015), Arch. Microbiol., 197, 371-378.
[Mehra 2014] Mehra, R.; Sharma, R.; Khan, I.; Nargotra, A. Identification and optimization of Escherichia coli GlmU inhibitors: An in silico approach with validation thereof (2014), Eur. J. Med. Chem., 92, 78-90.
[Sharma 2016a] Sharma, R.; Lambu, M.R.; Jamwal, U.; Rani, C.; Chib, R.; Wazir, P.; Mukherjee, D.; Chaubey, A.; Khan, I.A. Escherichia coli N-acetylglucosamine-1-phosphate-uridyltransferase/glucosamine-1-phosphate-acetyltransferase (GlmU) inhibitory activity of terreic acid isolated from Aspergillus terreus (2016), J. Biomol. Screen., 21, 342-353.
[Dziadek 2016] Dziadek, B.; Brzostek, A.; Grzybowski, M.; Fol, M.; Krupa, A.; Kryczka, J.; Plocinski, P.; Kurdowska, A.; Dziadek, J. Mycobacterium tuberculosis AtsG (Rv0296c), GlmU (Rv1018c) and SahH (Rv3248c) proteins function as the human IL-8-binding effectors and contribute to pathogen entry into human neutrophils (2016), PLoS ONE, 11, e0148030.
[Soni 2015] Soni, V.; Upadhayay, S.; Suryadevara, P.; Samla, G.; Singh, A.; Yogeeswari, P.; Sriram, D.; Nandicoori, V.K. Depletion of M. tuberculosis GlmU from infected murine lungs effects the clearance of the pathogen (2015), PLoS Pathog., 11, e1005235.
[Rani 2015] Rani, C.; Mehra, R.; Sharma, R.; Chib, R.; Wazir, P.; Nargotra, A.; Khan, I.A. High-throughput screen identifies small molecule inhibitors targeting acetyltransferase activity of Mycobacterium tuberculosis GlmU (2015), Tuberculosis, 95, 664-677.
[Honda 2018] Honda, Y.; Nakano, S.; Ito, S.; Dadashipour, M.; Zhang, Z.; Kawarabayasi, Y. Improvement of ST0452 N-acetylglucosamine-1-phosphate uridyltransferase activity by the cooperative effect of two single mutations identified through structure-based protein engineering (2018), Appl. Environ. Microbiol., 84, e002213-18 .
[Honda 2017] Honda, Y.; Zang, Q.; Shimizu, Y.; Dadashipour, M.; Zhang, Z.; Kawarabayasi, Y. Increasing the thermostable sugar-1-phosphate nucleotidylyltransferase activities of the archaeal ST0452 protein through site saturation mutagenesis of the 97th amino acid position (2017), Appl. Environ. Microbiol., 83, e02291-16 .
[Sharma 2016b] Sharma, R.; Rani, C.; Mehra, R.; Nargotra, A.; Chib, R.; Rajput, V.; Kumar, S.; Singh, S.; Sharma, P.; Khan, I. Identification and characterization of novel small molecule inhibitors of the acetyltransferase activity of Escherichia coli N-acetylglucosamine-1-phosphate-uridyltransferase/glucosamine-1-phosphate-acetyltransferase (GlmU) (2016), Appl. Microbiol. Biotechnol., 100, 3071-3085 .
[Craggs 2018] Craggs, P.D.; Mouilleron, S.; Rejzek, M.; de Chiara, C.; Young, R.J.; Field, R.A.; Argyrou, A.; de Carvalho, L.P.S. The Mechanism of acetyl transfer catalyzed by Mycobacterium tuberculosis GlmU (2018), Biochemistry, 57, 3387-3401 .
[Han 2019] Han, X.; Chen, C.; Yan, Q.; Jia, L.; Taj, A.; Ma, Y. Action of dicumarol on glucosamine-1-phosphate acetyltransferase of GlmU and Mycobacterium tuberculosis (2019), Front. Microbiol., 10, 1799 .
[Sharma 2016c] Sharma, R.; Lambu, M.R.; Jamwal, U.; Rani, C.; Chib, R.; Wazir, P.; Mukherjee, D.; Chaubey, A.; Khan, I.A. Escherichia coli N-acetylglucosamine-1-phosphate-uridyltransferase/glucosamine-1-phosphate-acetyltransferase (GlmU) inhibitory activity of terreic acid isolated from Aspergillus terreus (2016), J. Biomol. Screen., 21, 342-353 .
[Wang 2017] Wang, M.; Huang, M.; Gu, H.; Li, S.; Ma, Y.; Wang, J. Mutational analysis to identify the residues essential for the acetyltransferase activity of GlmU in Bacillus subtilis (2017), RSC Adv., 7, 13858-13867 .